MSA-2
Type: synthetic organic

Targets:
1. stimulator of interferon response cGAMP interactor 1 [STING1] (agonist; pEC50 5.8; human; PMID 31820978)
2. stimulator of interferon response cGAMP interactor 1 [STING1] (agonist; pEC50 5.6; human)